Transport, peroxisomal in Homo sapiens
Subsystem of Recon 2, a genome-scale metabolic model of Homo sapiens, version 2.04. It holds 126 reactions and 10 genes.

reaction | equation | compartment | EC | gene rule | PMID
acetoacetate intracellular transport unknown mechanism | acetoacetate [cytosol] <-> acetoacetate [peroxisome] | several | - | - | -
acetaldehyde peroxisomal diffusion | acetaldehyde [peroxisome] <-> acetaldehyde [cytosol] | several | - | - | -
intracellular transport (peroxisome) | acyl-dihydroxyacetone phosphate [cytosol] <-> acyl-dihydroxyacetone phosphate [peroxisome] | several | - | - | -
ADP transporter, peroxisomal | ADP [cytosol] <-> ADP [peroxisome] | several | - | - | -
fatty acid intracellular transport | adrenyl coenzyme A [cytosol] <-> adrenyl coenzyme A [peroxisome] | several | - | - | -
alkyl glycerol phosphate transport | 1-alkyldihydroxyacetone phosphate [cytosol] <-> 1-alkyldihydroxyacetone phosphate [peroxisome] | several | - | - | -
AKG transporter, peroxisome | 2-Oxoglutarate [cytosol] <-> 2-Oxoglutarate [peroxisome] | several | - | - | -
Active transport | 2-Oxoglutarate [cytosol] + Isocitrate [peroxisome] <-> Isocitrate [cytosol] + 2-Oxoglutarate [peroxisome] | several | - | - | 14598172, 16919238, 17173541, 18406340, 8132483
Mitochondrial Carrier (MC) TCDB:2.A.29.7.2 | 2-Oxoglutarate [cytosol] + Isocitrate [mitochondrion] <-> 2-Oxoglutarate [mitochondrion] + Isocitrate [cytosol] | several | - | SLC25A1 | 14598172, 16919238, 17173541, 18406340, 8132483
AMP transporter, peroxisome | AMP [cytosol] <-> AMP [peroxisome] | several | - | - | -
fatty acid intracellular transport | arachidyl coenzyme A [cytosol] <-> arachidyl coenzyme A [peroxisome] | several | - | - | -
fatty acid intracellular transport | arachidonoyl-CoA(4-) [cytosol] <-> arachidonoyl-CoA(4-) [peroxisome] | several | - | - | -
D-aspartate transport, peroxisomal | D-aspartate(1-) [peroxisome] <-> D-aspartate(1-) [cytosol] | several | - | - | -
ATP transporter, peroxisomal | ATP [cytosol] <-> ATP [peroxisome] | several | - | - | -
fatty acid intracellular transport | cervonyl coenzyme A [cytosol] <-> cervonyl coenzyme A [peroxisome] | several | - | - | -
fatty acid intracellular transport | clupanodonyl CoA [cytosol] <-> clupanodonyl CoA [peroxisome] | several | - | - | -
CO2 peroxisomal transport | CO2 [cytosol] <-> CO2 [peroxisome] | several | - | - | -
coenzyme A transport, peroxisomal | CoA [cytosol] <-> CoA [peroxisome] | several | - | - | -
carnitine transport peroxisome to mitochondria | 4,8-dimethylnonanoyl carnitine [peroxisome] <-> 4,8-dimethylnonanoyl carnitine [mitochondrion] | several | - | - | 12814641, 15464416
fatty acid intracellular transport | docosa-4,7,10,13,16-pentaenoyl coenzyme A [cytosol] <-> docosa-4,7,10,13,16-pentaenoyl coenzyme A [peroxisome] | several | - | - | -
bile acid intracellular transport | glycochenodeoxycholate [peroxisome] <-> glycochenodeoxycholate [cytosol] | several | - | - | -
lipid, flip-flop intracellular transport | 3alpha,7alpha-Dihydroxy-5beta-cholestanate [mitochondrion] <-> 3alpha,7alpha-Dihydroxy-5beta-cholestanate [peroxisome] | several | - | - | 12840657
ethanol reversible peroxisomal transport | ethanol [cytosol] <-> ethanol [peroxisome] | several | - | - | -
FADH2 transporter, peroxisomal | FADH2 [cytosol] <-> FADH2 [peroxisome] | several | - | - | -
FAD transporter, peroxisomal | FAD [cytosol] <-> FAD [peroxisome] | several | - | - | -
formyl coa transport | formyl-CoA(4-) [peroxisome] <-> formyl-CoA(4-) [cytosol] | several | - | - | -
lipid, flip-flop intracellular transport | Farnesyl diphosphate [peroxisome] <-> Farnesyl diphosphate [cytosol] | several | - | - | 12840657, 14713247, 12121718
lipid, flip-flop intracellular transport | Farnesyl diphosphate [peroxisome] <-> Farnesyl diphosphate [endoplasmic reticulum] | several | - | - | 12121718, 12840657, 14713247
bile acid intracellular transport | glycocholate [peroxisome] <-> glycocholate [cytosol] | several | - | - | -
glyoxylate transport, peroxisomal | glyoxylate [cytosol] <-> glyoxylate [peroxisome] | several | - | - | 15240345
glycolate transport into peroxisome | glycolate [cytosol] -> glycolate [peroxisome] | several | - | - | 15240345
glycine passive transport to peroxisome | Glycine [cytosol] <-> Glycine [peroxisome] | several | - | - | 15240345
hydrogen peroxide peroxisomal transport via diffusion | Hydrogen peroxide [cytosol] <-> Hydrogen peroxide [peroxisome] | several | - | - | 2989289
H2O transport, peroxisomal | H2O [cytosol] <-> H2O [peroxisome] | several | - | - | -
hdd2coa intracellular transport | trans-Hexadec-2-enoyl-CoA [cytosol] <-> trans-Hexadec-2-enoyl-CoA [peroxisome] | several | - | - | -
fatty acid intracellular transport | Hexacosanoyl-CoA (n-C26:0CoA) [cytosol] <-> Hexacosanoyl-CoA (n-C26:0CoA) [peroxisome] | several | - | - | -
Hydroxymethylglutaryl-CoA reversible peroxisomal transport | Hydroxymethylglutaryl-CoA [cytosol] <-> Hydroxymethylglutaryl-CoA [peroxisome] | several | - | - | 14713247
hydroxypyruate transport, peroxisomal | 3-hydroxypyruvate [cytosol] <-> 3-hydroxypyruvate [peroxisome] | several | - | - | 12185464
H transporter, peroxisome | H+ [cytosol] <-> H+ [peroxisome] | several | - | - | -
hypoxanthine diffusion in peroxisome | Hypoxanthine [cytosol] -> Hypoxanthine [peroxisome] | several | - | - | -
Isopentenyl diphosphate transport (peroxisome) | Isopentenyl diphosphate [peroxisome] <-> Isopentenyl diphosphate [cytosol] | several | 5.3.3.2 | - | 11111079
fatty acid intracellular transport | lignocericyl coenzyme A [cytosol] <-> lignocericyl coenzyme A [peroxisome] | several | - | - | -
L-lysine transport, peroxisomal (irreversible) | L-lysinium(1+) [cytosol] -> L-lysinium(1+) [peroxisome] | several | - | - | 6811962
NADH transporter, peroxisome | NADH [cytosol] -> NADH [peroxisome] | several | - | - | -
NADPH transporter, peroxisome | NADPH [cytosol] -> NADPH [peroxisome] | several | - | - | 10521434
NADP transporter, peroxisome | NADP+ [peroxisome] -> NADP+ [cytosol] | several | - | - | 10521434
NAD transporter, peroxisome | NADH [peroxisome] -> NADH [cytosol] | several | - | - | -
sodium transport via diffusion (perioxisome) | Sodium [cytosol] <-> Sodium [peroxisome] | several | - | - | -
ammonia peroxisomal transport | Ammonium [cytosol] <-> Ammonium [peroxisome] | several | - | - | -
fatty acid intracellular transport | nervonyl coenzyme A [cytosol] <-> nervonyl coenzyme A [peroxisome] | several | - | - | -
superoxide anion transport via diffusion (peroxisome) | superoxide [cytosol] <-> superoxide [peroxisome] | several | - | - | 12939409
O2  transport, peroxisomal | O2 [cytosol] <-> O2 [peroxisome] | several | - | - | -
fatty acid intracellular transport | Octanoyl-CoA (n-C8:0CoA) [cytosol] <-> Octanoyl-CoA (n-C8:0CoA) [peroxisome] | several | - | - | -
fatty acid intracellular transport | Octadecenoyl-CoA (n-C18:1CoA) [cytosol] <-> Octadecenoyl-CoA (n-C18:1CoA) [peroxisome] | several | - | - | -
oxalate transport out of peroxisome | oxalate(2-) [peroxisome] -> oxalate(2-) [cytosol] | several | - | - | 15240345
Phosphate transporter, peroxisome | phosphate [cytosol] <-> phosphate [peroxisome] | several | - | - | -
fatty acid intracellular transport | Palmitoyl-CoA (n-C16:0CoA) [cytosol] <-> Palmitoyl-CoA (n-C16:0CoA) [peroxisome] | several | - | - | -
Diphosphate transporter, peroxisome | Diphosphate [cytosol] <-> Diphosphate [peroxisome] | several | - | - | -
pristanal peroxisomal transport | Pristanal c [peroxisome] <-> Pristanal c [cytosol] | several | - | - | 11591435
prist peroxisomal transport | pristanic acid [peroxisome] <-> pristanic acid [cytosol] | several | - | - | 11591435
fatty acid intracellular transport | R total [cytosol] <-> R total [peroxisome] | several | - | - | 15590999
Sarcosine transport (peroxisomal) | Sarcosine [cytosol] -> Sarcosine [peroxisome] | several | - | - | -
Sterol carrier protein 2 | phytanoyl-CoA(4-) [cytosol] <-> phytanoyl-CoA(4-) [peroxisome] | several | - | SCP2 | 1703300
Sterol carrier protein 2 | 4,8 dimethylnonanoyl-CoA [cytosol] <-> 4,8 dimethylnonanoyl-CoA [peroxisome] | several | - | SCP2 | 1703300
L-serine transport, peroxisomal | L-serine [cytosol] <-> L-serine [peroxisome] | several | - | - | 10347152
fatty acid intracellular transport | Stearoyl-CoA (n-C18:0CoA) [cytosol] <-> Stearoyl-CoA (n-C18:0CoA) [peroxisome] | several | - | - | -
succinate transporter, peroxisome | Succinate [cytosol] <-> Succinate [peroxisome] | several | - | - | -
bile acid intracellular transport | taurocholate [peroxisome] <-> taurocholate [cytosol] | several | - | - | -
bile acid intracellular transport | taurochenodeoxycholate [peroxisome] <-> taurochenodeoxycholate [cytosol] | several | - | - | -
fatty acid intracellular transport | tetracosahexaenoyl coenzyme A [cytosol] <-> tetracosahexaenoyl coenzyme A [peroxisome] | several | - | - | -
fatty acid intracellular transport | tetracosapentaenoyl coenzyme A, n-3 [cytosol] <-> tetracosapentaenoyl coenzyme A, n-3 [peroxisome] | several | - | - | -
fatty acid intracellular transport | tetracosapentaenoyl coenzyme A, n-6 [cytosol] <-> tetracosapentaenoyl coenzyme A, n-6 [peroxisome] | several | - | - | -
fatty acid intracellular transport | tetracosatetraenoyl coenzyme A [cytosol] <-> tetracosatetraenoyl coenzyme A [peroxisome] | several | - | - | -
lipid, flip-flop intracellular transport | 3alpha,7alpha,12alpha-Trihydroxy-5beta-cholestanoate [mitochondrion] <-> 3alpha,7alpha,12alpha-Trihydroxy-5beta-cholestanoate [peroxisome] | several | - | - | 12840657
2,3,4,5-Tetrahydropyridine-2-carboxylate transport, peroxisomal | 1-piperideine-6-carboxylate [cytosol] <-> 1-piperideine-6-carboxylate [peroxisome] | several | - | - | -
fatty acid intracellular transport | timnodonyl coenzyme A [cytosol] <-> timnodonyl coenzyme A [peroxisome] | several | - | - | -
urate export from peroxisome | Urate [peroxisome] -> Urate [cytosol] | several | - | - | -
xanthine diffusion in peroxisome | Xanthine [cytosol] -> Xanthine [peroxisome] | several | - | - | -
Neurotransmitter:Sodium Symporter (NSS) TCDB:2.A.22.3.3 | Taurine [cytosol] -> Taurine [peroxisome] | several | - | SLC6A6 | 11023036, 12739169, 12856180, 12883891, 1554704, 18021224, 4553030, 793184, 8725559, 8781017
MCT 1 Transport reaction | (R)-mevalonate [cytosol] <-> (R)-mevalonate [peroxisome] | several | - | SLC16A1 | 17180682
Postulated transport reaction | lanosterol [endoplasmic reticulum] -> lanosterol [peroxisome] | several | - | - | 11023036, 12739169, 12856180, 12883891, 1554704, 18021224, 4553030, 793184, 8725559, 8781017
Postulated transport reaction | 3alpha,7alpha-Dihydroxy-5beta-cholestanoyl-CoA [endoplasmic reticulum] + H2O [endoplasmic reticulum] + ATP [endoplasmic reticulum] -> 3alpha,7alpha-Dihydroxy-5beta-cholestanoyl-CoA [peroxisome] + ADP [endoplasmic reticulum] + H+ [endoplasmic reticulum] + phosphate [endoplasmic reticulum] | several | - | - | 12543708, 17034878
Postulated transport reaction | H2O [endoplasmic reticulum] + (25R)-3alpha,7alpha,12alpha-trihydroxy-5beta-cholestan-26-oyl-CoA(4-) [endoplasmic reticulum] + ATP [endoplasmic reticulum] -> (25R)-3alpha,7alpha,12alpha-trihydroxy-5beta-cholestan-26-oyl-CoA(4-) [peroxisome] + ADP [endoplasmic reticulum] + H+ [endoplasmic reticulum] + phosphate [endoplasmic reticulum] | several | - | - | 12543708, 17034878
Postulated transport reaction | chenodeoxycholoyl coenzyme a [peroxisome] <-> chenodeoxycholoyl coenzyme a [cytosol] | several | - | - | 10884298, 6469982
Postulated transport reaction | Propanoyl-CoA [cytosol] <-> Propanoyl-CoA [peroxisome] | several | 6.2.1.3 | - | 8584017
Free diffusion | Dihydroxyacetone phosphate [cytosol] <-> Dihydroxyacetone phosphate [peroxisome] | several | - | - | 17045662
ATP-binding Cassette (ABC) TCDB:3.A.1.203.3 | H2O [cytosol] + ATP [cytosol] + arachidonate [cytosol] -> ADP [cytosol] + H+ [cytosol] + phosphate [cytosol] + arachidonate [peroxisome] | several | - | ABCD1 | 18619829
ATP-binding Cassette (ABC) TCDB:3.A.1.203.3 | H2O [cytosol] + ATP [cytosol] + Hexadecanoate (n-C16:0) [cytosol] -> ADP [cytosol] + H+ [cytosol] + phosphate [cytosol] + Hexadecanoate (n-C16:0) [peroxisome] | several | - | ABCD1 | 18619829
ATP-binding Cassette (ABC) TCDB:3.A.1.203.3 | H2O [cytosol] + ATP [cytosol] + Propanoyl-CoA [cytosol] -> ADP [cytosol] + H+ [cytosol] + phosphate [cytosol] + Propanoyl-CoA [peroxisome] | several | - | ABCD1 | 18619829
ATP-binding Cassette (ABC) TCDB:3.A.1.203.3 | H2O [cytosol] + ATP [cytosol] + linoleic coenzyme A [cytosol] -> ADP [cytosol] + H+ [cytosol] + phosphate [cytosol] + linoleic coenzyme A [peroxisome] | several | - | ABCD1 | 18619829
ATP-binding Cassette (ABC) TCDB:3.A.1.203.3 | H2O [cytosol] + ATP [cytosol] + arachidonoyl-CoA(4-) [cytosol] -> ADP [cytosol] + H+ [cytosol] + phosphate [cytosol] + arachidonoyl-CoA(4-) [peroxisome] | several | - | ABCD1 | 18619829
Major Facilitator(MFS) TCDB:2.A.1.13.1 | H+ [peroxisome] + (S)-lactate [peroxisome] <-> H+ [cytosol] + (S)-lactate [cytosol] | several | - | SLC16A1 | 12739169, 18305372
ATP-binding Cassette (ABC) TCDB:3.A.1.203.1 | H2O [cytosol] + ATP [cytosol] + 3alpha,7alpha,12alpha-Trihydroxy-5beta-cholestanoate [cytosol] -> ADP [cytosol] + H+ [cytosol] + phosphate [cytosol] + 3alpha,7alpha,12alpha-Trihydroxy-5beta-cholestanoate [peroxisome] | several | - | ABCD3 | 17173541
ATP-binding Cassette (ABC) TCDB:3.A.1.203.1 | H2O [cytosol] + ATP [cytosol] + 3alpha,7alpha-Dihydroxy-5beta-cholestanate [cytosol] -> ADP [cytosol] + H+ [cytosol] + phosphate [cytosol] + 3alpha,7alpha-Dihydroxy-5beta-cholestanate [peroxisome] | several | - | ABCD3 | 17173541
transport of palmitoylcoa into peroxisomes | H2O [cytosol] + ATP [cytosol] + Palmitoyl-CoA (n-C16:0CoA) [cytosol] -> ADP [cytosol] + H+ [cytosol] + phosphate [cytosol] + Palmitoyl-CoA (n-C16:0CoA) [peroxisome] | several | - | ABCD1 | 18854420, 17039367
transport of acetylcarnitine from peroxisomes to cytosol | O-acetylcarnitine [peroxisome] <-> O-acetylcarnitine [cytosol] | several | - | SLC25A20 | -
transport of dimethylnonanoylcarnitine from peroxisomes to cytosol | 4,8-dimethylnonanoyl carnitine [peroxisome] <-> 4,8-dimethylnonanoyl carnitine [cytosol] | several | - | SLC25A20 | -
transport of docosapentenoylcoa into peroxisomes. | H2O [cytosol] + ATP [cytosol] + docosa-4,7,10,13,16-pentaenoyl coenzyme A [cytosol] -> ADP [cytosol] + H+ [cytosol] + phosphate [cytosol] + docosa-4,7,10,13,16-pentaenoyl coenzyme A [peroxisome] | several | - | ABCD1 and ABCD2 | 18854420
transport of 13-docosenoylcoa into peroxisomes | H2O [cytosol] + ATP [cytosol] + 13-docosenoylcoa [cytosol] -> ADP [cytosol] + H+ [cytosol] + phosphate [cytosol] + 13-docosenoylcoa [peroxisome] | several | - | ABCD1 and ABCD2 | 18854420
transport of behenoylcoa into peroxisomes | H2O [cytosol] + ATP [cytosol] + docosanoylcoa [cytosol] -> ADP [cytosol] + H+ [cytosol] + phosphate [cytosol] + docosanoylcoa [peroxisome] | several | - | ABCD1 and ABCD2 | 18854420
transport of lignocericyl coenzyme A from cytosol to peroxisome. | H2O [cytosol] + ATP [cytosol] + lignocericyl coenzyme A [cytosol] -> ADP [cytosol] + H+ [cytosol] + phosphate [cytosol] + lignocericyl coenzyme A [peroxisome] | several | - | ABCD1 and ABCD2 | 17039367, 11248239, 18854420
transport of nervonylcoa into peroxisomes | H2O [cytosol] + ATP [cytosol] + nervonyl coenzyme A [cytosol] -> ADP [cytosol] + H+ [cytosol] + phosphate [cytosol] + nervonyl coenzyme A [peroxisome] | several | - | ABCD1 and ABCD2 | 18854420
transport of phytanoylcoa from cytosol to peroxisomes. | H2O [cytosol] + ATP [cytosol] + phytanoyl-CoA(4-) [cytosol] -> ADP [cytosol] + H+ [cytosol] + phosphate [cytosol] + phytanoyl-CoA(4-) [peroxisome] | several | - | ABCD3 | 11356164
transport of Stearoyl-CoA from cytosol to peroxisomes | H2O [cytosol] + ATP [cytosol] + Stearoyl-CoA (n-C18:0CoA) [cytosol] -> ADP [cytosol] + H+ [cytosol] + phosphate [cytosol] + Stearoyl-CoA (n-C18:0CoA) [peroxisome] | several | - | ABCD1 | -
transport of stearidonylcoa into peroxisomes. | H2O [cytosol] + ATP [cytosol] + stearidonyl coenzyme A [cytosol] -> ADP [cytosol] + H+ [cytosol] + phosphate [cytosol] + stearidonyl coenzyme A [peroxisome] | several | - | ABCD1 | -
Lactate transport | (S)-lactate [peroxisome] -> (S)-lactate [cytosol] | several | - | - | -
Transport reaction for malate | (S)-malate(2-) [peroxisome] <-> (S)-malate(2-) [cytosol] | several | - | - | 17173541
transport of NAD into peroxisome | NAD+ [cytosol] <-> NAD+ [peroxisome] | several | - | - | -
carnitine-propcarnitine carrier, peroxisomal | L-Carnitine [cytosol] + propionyl-carnitine [peroxisome] -> L-Carnitine [peroxisome] + propionyl-carnitine [cytosol] | several | - | - | -
Facilitated diffusion | L-Carnitine [cytosol] + L-palmitoylcarnitine [peroxisome] <-> L-palmitoylcarnitine [cytosol] + L-Carnitine [peroxisome] | several | - | - | 14598172, 1735445, 18406340, 1988962, 2351134, 2355017, 6361812, 7892212, 8132483
Facilitated diffusion | L-Carnitine [peroxisome] + Malonyl-Carnitin [cytosol] -> L-Carnitine [cytosol] + Malonyl-Carnitin [peroxisome] | several | - | - | 14598172, 1735445, 18406340, 1988962, 2351134, 2355017, 6361812, 7892212, 8132483 Closed in the default model.
carnitine-acetylcarnitine carrier, peroxisomal | L-Carnitine [cytosol] + O-acetylcarnitine [peroxisome] -> O-acetylcarnitine [cytosol] + L-Carnitine [peroxisome] | several | - | CRAT | -
esterification of butyrylcoa to butyrylcarnitine for transport | L-Carnitine + Butanoyl-CoA <-> CoA + butyryl carnitine | peroxisome | - | CROT | 11356164
transport of bytyrylcarnitine from peroxisomes | butyryl carnitine [peroxisome] <-> butyryl carnitine [cytosol] | several | - | SLC25A20 | -
esterification of of hexanoylcoa for transport  into cytosol | L-Carnitine + Hexanoyl-CoA (n-C6:0CoA) <-> CoA + hexanoyl carnitine | peroxisome | - | CROT | -
transport of hexanoylcarnitine into cytosol | hexanoyl carnitine [peroxisome] <-> hexanoyl carnitine [cytosol] | several | - | SLC25A20 | -
reversible transport of  L-Carnitine in peroxisome | L-Carnitine [cytosol] <-> L-Carnitine [peroxisome] | several | - | - | -
COT Facilitated diffusion | L-Carnitine [cytosol] + L-Octanoylcarnitine [peroxisome] -> L-Carnitine [peroxisome] + L-Octanoylcarnitine [cytosol] | several | - | CROT | 14598172, 1735445, 18406340, 1988962, 2351134, 2355017, 6361812, 7892212, 8132483
Facilitated diffusion | L-Carnitine [cytosol] + linoleic-Carnitine [peroxisome] -> L-Carnitine [peroxisome] + linoleic-Carnitine [cytosol] | several | - | - | 14598172, 1735445, 18406340, 1988962, 2351134, 2355017, 6361812, 7892212, 8132483 Closed in the default model.
Facilitated diffusion | L-Carnitine [cytosol] + C20:4 carnitine [endoplasmic reticulum] <-> C20:4 carnitine [cytosol] + L-Carnitine [endoplasmic reticulum] | several | - | - | 14598172, 1735445, 18406340, 1988962, 2351134, 2355017, 6361812, 7892212, 8132483
pristcoa peroxisomal transport | pristanoyl coa [peroxisome] <-> pristanoyl coa [cytosol] | several | - | - | 11591435
transport of pristanoylcoa from cytosol to peroxisomes. | H2O [cytosol] + ATP [cytosol] + pristanoyl coa [cytosol] -> ADP [cytosol] + H+ [cytosol] + phosphate [cytosol] + pristanoyl coa [peroxisome] | several | - | ABCD3 | 11356164
Postulated transport reaction | choloyl-CoA(4-) [peroxisome] <-> choloyl-CoA(4-) [cytosol] | several | - | - | 10884298, 6469982
ATP-binding Cassette (ABC) TCDB:3.A.1.203.3 | H2O [cytosol] + ATP [cytosol] + choloyl-CoA(4-) [cytosol] -> ADP [cytosol] + H+ [cytosol] + phosphate [cytosol] + choloyl-CoA(4-) [peroxisome] | several | - | ABCD1 | 18619829
Free diffusion | Glycerol 3-phosphate [cytosol] <-> Glycerol 3-phosphate [peroxisome] | several | - | - | 17045662
Glycerol phopshate exit into cytosol | Glycerol 3-phosphate [peroxisome] -> Glycerol 3-phosphate [cytosol] | several | - | - | -